MNXR194256: reaction in the MetaNetX namespace

Reaction: 2-oxo-3-[(8S)-epoxy-(2E,6E)-farnesyl]-6-(pyridin-3-yl)-2H-pyran-4-olate (MNXM1114841) + H(+) (MNXM1) = deacetylpyripyropene E (MNXM1114842)
Mass and charge balanced.
Compounds:
- 2-oxo-3-[(8S)-epoxy-(2E,6E)-farnesyl]-6-(pyridin-3-yl)-2H-pyran-4-olate (MNXM1114841; chebi:149709), C25H30NO4, charge -1, SMILES C/C(=C\CC1=C([O-])C=C(C2=CN=CC=C2)OC1=O)CC/C=C(\C)CC[C@@H]1OC1(C)C
- H(+) (MNXM1; mnx:PROTON), H, charge 1, SMILES [H+]
- deacetylpyripyropene E (MNXM1114842; chebi:149710), C25H31NO4, charge 0, SMILES CC1(C)[C@@H](O)CC[C@]2(C)[C@H]3CC4=C(C=C(C5=CN=CC=C5)OC4=O)O[C@]3(C)CC[C@@H]12

The same reaction in each source database:
- Rhea 64348: 2-oxo-3-[(8S)-epoxy-(2E,6E)-farnesyl]-6-(pyridin-3-yl)-2H-pyran-4-olate + H(+) = deacetylpyripyropene E
